Pathway: phylloquinone biosynthesis
Organism: Synechococcus sp. (strain ATCC 27144 / PCC 6301 / SAUG 1402/1) (Anacystis nidulans)

Class: Cofactor biosynthesis

Member: 2-succinyl-5-enolpyruvyl-6-hydroxy-3-cyclohexene-1-carboxylate synthase, gene menD (syc0121_d), UniProt Q5N5V7, EC 2.2.1.9
  isochorismate + 2-oxoglutarate + H(+) = 5-enolpyruvoyl-6-hydroxy-2-succinyl-cyclohex-3-ene-1-carboxylate + CO2 [RHEA:25593]
  Cofactors: Mg(2+), Mn(2+), thiamine diphosphate
  Function: Catalyzes the thiamine diphosphate-dependent decarboxylation of 2-oxoglutarate and the subsequent addition of the resulting succinic semialdehyde-thiamine pyrophosphate anion to isochorismate to yield 2-succinyl-5-enolpyruvyl-6-hydroxy-3-cyclohexene-1-carboxylate (SEPHCHC).
  Evidence for the pathway: by sequence model
Member: 2-phytyl-1,4-naphtoquinone methyltransferase, gene menG (syc0450_d), UniProt Q5N4X9, EC 2.1.1.329
  demethylphylloquinol + S-adenosyl-L-methionine = phylloquinol + S-adenosyl-L-homocysteine + H(+) [RHEA:40551]
  Evidence for the pathway: by sequence model
Member: 1,4-dihydroxy-2-naphthoyl-CoA hydrolase, gene syc2347_c, UniProt Q5MZI3, EC 3.1.2.28
  1,4-dihydroxy-2-naphthoyl-CoA + H2O = 1,4-dihydroxy-2-naphthoate + CoA + H(+) [RHEA:26309]
  Function: Catalyzes the hydrolysis of 1,4-dihydroxy-2-naphthoyl-CoA (DHNA-CoA) to 1,4-dihydroxy-2-naphthoate (DHNA), a reaction involved in phylloquinone (vitamin K1) biosynthesis.
  Evidence for the pathway: by sequence model
